Found in translation: how preclinical research is guiding the clinical development of the BCL-2-selective inhibitor venetoclax
Found in translation: how preclinical research is guiding the clinical development of the BCL-2-selective inhibitor venetoclax. Joel D. Leverson, et al. Cancer Discov. ;7(12):1376-1393. PMC5728441, F1

a) BCL-2 family proteins regulate the intrinsic pathway of apoptosis and can be divided into antiapoptotic and proapoptotic subgroups. Antiapoptotic proteins sequester proapoptotic proteins by binding to their BH3 motifs (blue rectangles) and often exhibit preferential binding to specific family members. Some BH3 proteins, such as BIM, can directly activate effector proteins, facilitating their insertion into the mitochondrial outer membrane, oligomerization, and subsequent mitochondrial outer membrane permeabilization (MOMP). b) Antiapoptotic proteins are often overexpressed in cancer cells, where they sequester high levels of proapoptotic proteins to maintain survival. Such cells are poised to initiate apoptosis upon the release of sufficient quantities of proapoptotic proteins, a state referred to as “primed for death”. The figure at left represents a cell with primed BCL-2. Small-molecule BH3 mimetics such as venetoclax (green rectangles) can competitively displace proapoptotic proteins to trigger programmed cell death. However, other antiapoptotic proteins such as BCL-XL and MCL-1 can capture proapoptotic proteins liberated by venetoclax, thereby acting as resistance factors.

Candidate Homo sapiens genes, from OCR of the figure and alias matching: BAD, BAX, HRK, BIK, BID
